phosphatidylserine decarboxylase
Rhea reaction RHEA:20828 (part 2 of 2)

Enzyme classification: EC 4.1.1.65, phosphatidylserine decarboxylase
Equation: a 1,2-diacyl-sn-glycero-3-phospho-L-serine + H(+) = a 1,2-diacyl-sn-glycero-3-phosphoethanolamine + CO2
Left side:
- a 1,2-diacyl-sn-glycero-3-phospho-L-serine [3-sn-phosphatidyl-L-serine(1−)]: CHEBI:57262; formula C8H11NO10PR2, charge -1; SMILES *C(=O)OC[C@H](COP(=O)([O-])OC[C@H]([NH3+])C(=O)[O-])OC(*)=O
- H(+) [hydron]: CHEBI:15378; formula H, charge 1; SMILES [H+]
Right side:
- a 1,2-diacyl-sn-glycero-3-phosphoethanolamine [1,2-diacyl-sn-glycero-3-phosphoethanolamine zwitterion]: CHEBI:64612; formula C7H12NO8PR2, charge 0; SMILES [1*]C(=O)OC[C@H](COP(=O)([O-])OCC[NH3+])OC([2*])=O
- CO2 [carbon dioxide]: CHEBI:16526; formula CO2, charge 0; SMILES O=C=O
Reaction SMILES (left to right): *C(=O)OC[C@H](COP(=O)([O-])OC[C@H]([NH3+])C(=O)[O-])OC(*)=O.[H+]>>[1*]C(=O)OC[C@H](COP(=O)([O-])OCC[NH3+])OC([2*])=O.O=C=O
Status: approved, chemically balanced.
Gene Ontology function: GO:0004609 phosphatidylserine decarboxylase activity
Cross-references: EcoCyc PHOSPHASERDECARB-RXN; MetaCyc PHOSPHASERDECARB-RXN; KEGG R02055

- Hahella chejuensis (strain KCTC 2396): psd, Phosphatidylserine decarboxylase proenzyme (Q2SBA8; by sequence model)
- Halalkalibacterium halodurans (strain ATCC BAA-125 / DSM 18197 / FERM 7344 / JCM 9153 / C-125) (Bacillus halodurans): psd, Phosphatidylserine decarboxylase proenzyme (Q9KDA3; by sequence model)
- Halorhodospira halophila (strain DSM 244 / SL1) (Ectothiorhodospira halophila (strain DSM 244 / SL1)): psd, Phosphatidylserine decarboxylase proenzyme (A1WV88; by sequence model)
- Hamiltonella defensa subsp. Acyrthosiphon pisum (strain 5AT): psd, Phosphatidylserine decarboxylase proenzyme (C4K3T9; by sequence model)
- Helicobacter pylori (strain ATCC 700392 / 26695) (Campylobacter pylori): psd, Phosphatidylserine decarboxylase proenzyme (O25911; by sequence model)
- Helicobacter pylori (strain HPAG1): psd, Phosphatidylserine decarboxylase proenzyme (Q1CRQ1; by sequence model)
- Helicobacter pylori (strain J99 / ATCC 700824) (Campylobacter pylori J99): psd, Phosphatidylserine decarboxylase proenzyme (Q9ZJN0; by sequence model)
- Helicobacter pylori (strain P12): psd, Phosphatidylserine decarboxylase proenzyme (B6JNM7; by sequence model)
- Helicobacter pylori (strain Shi470): psd, Phosphatidylserine decarboxylase proenzyme (B2UVC1; by sequence model)
- Herminiimonas arsenicoxydans: psd, Phosphatidylserine decarboxylase proenzyme (A4G529; by sequence model)
- Histophilus somni (strain 129Pt) (Haemophilus somnus): psd, Phosphatidylserine decarboxylase proenzyme (Q0I4T3; by sequence model)
- Histophilus somni (strain 2336) (Haemophilus somnus): psd, Phosphatidylserine decarboxylase proenzyme (B0UWL4; by sequence model)
- Hydrogenovibrio crunogenus (strain DSM 25203 / XCL-2) (Thiomicrospira crunogena): psd, Phosphatidylserine decarboxylase proenzyme (Q31H64; by sequence model)
- Idiomarina loihiensis (strain ATCC BAA-735 / DSM 15497 / L2-TR): psd, Phosphatidylserine decarboxylase proenzyme (Q5QVW0; by sequence model)
- Klebsiella pneumoniae subsp. pneumoniae (strain ATCC 700721 / MGH 78578): psd, Phosphatidylserine decarboxylase proenzyme (A6TH77; by sequence model)
- Klebsiella variicola (strain 342) (Klebsiella pneumoniae): psd, Phosphatidylserine decarboxylase proenzyme (B5Y342; by sequence model)
- Komagataella phaffii (strain GS115 / ATCC 20864) (Yeast) (Pichia pastoris): PSD1, Phosphatidylserine decarboxylase proenzyme 1, mitochondrial (C4QX80; by sequence model); PSD2, Phosphatidylserine decarboxylase proenzyme 2 (C4R360; by sequence model)
- Koribacter versatilis (strain Ellin345): psd, Phosphatidylserine decarboxylase proenzyme (Q1IP39; by sequence model)
- Lawsonia intracellularis (strain PHE/MN1-00): psd, Phosphatidylserine decarboxylase proenzyme (Q1MQ97; by sequence model)
- Legionella pneumophila (strain Corby): psd, Phosphatidylserine decarboxylase proenzyme (A5IIH5; by sequence model)
- Legionella pneumophila (strain Lens): psd, Phosphatidylserine decarboxylase proenzyme (Q5WSH5; by sequence model)
- Legionella pneumophila (strain Paris): psd, Phosphatidylserine decarboxylase proenzyme (Q5X0Q0; by sequence model)
- Legionella pneumophila subsp. pneumophila (strain Philadelphia 1 / ATCC 33152 / DSM 7513): psd, Phosphatidylserine decarboxylase proenzyme (Q5ZRA9; by sequence model)
- Magnetococcus marinus (strain ATCC BAA-1437 / JCM 17883 / MC-1): psd, Phosphatidylserine decarboxylase proenzyme (A0L627; by sequence model)
- Mannheimia succiniciproducens (strain KCTC 0769BP / MBEL55E): psd, Phosphatidylserine decarboxylase proenzyme (Q65RD9; by sequence model)
- Marinobacter nauticus (strain ATCC 700491 / DSM 11845 / VT8) (Marinobacter aquaeolei): psd, Phosphatidylserine decarboxylase proenzyme (A1U4D6; by sequence model)
- Mesorhizobium japonicum (strain LMG 29417 / CECT 9101 / MAFF 303099) (Mesorhizobium loti (strain MAFF 303099)): psd, Phosphatidylserine decarboxylase proenzyme (Q984W0; by sequence model)
- Methylibium petroleiphilum (strain ATCC BAA-1232 / LMG 22953 / PM1): psd, Phosphatidylserine decarboxylase proenzyme (A2SJL1; by sequence model)
- Methylobacillus flagellatus (strain ATCC 51484 / DSM 6875 / VKM B-1610 / KT): psd, Phosphatidylserine decarboxylase proenzyme (Q1GZE8; by sequence model)
- Methylocella silvestris (strain DSM 15510 / CIP 108128 / LMG 27833 / NCIMB 13906 / BL2): psd, Phosphatidylserine decarboxylase proenzyme (B8EMY8; by sequence model)
- Methylococcus capsulatus (strain ATCC 33009 / NCIMB 11132 / Bath): psd, Phosphatidylserine decarboxylase proenzyme (Q608T0; by sequence model)
- Mus musculus (Mouse): Pisd, Phosphatidylserine decarboxylase proenzyme, mitochondrial (Q8BSF4; physiological direction left-to-right; by sequence model)
- Mycobacterium avium (strain 104): psd, Phosphatidylserine decarboxylase proenzyme (A0QLQ2; by sequence model)
- Mycobacterium bovis (strain ATCC BAA-935 / AF2122/97): psd, Phosphatidylserine decarboxylase proenzyme (P67548; by sequence model)
- Mycobacterium bovis (strain BCG / Pasteur 1173P2): psd, Phosphatidylserine decarboxylase proenzyme (A1KFQ9; by sequence model)
- Mycobacterium bovis (strain BCG / Tokyo 172 / ATCC 35737 / TMC 1019): psd, Phosphatidylserine decarboxylase proenzyme (C1AKB3; by sequence model)
- Mycobacterium leprae (strain Br4923): psd, Phosphatidylserine decarboxylase proenzyme (B8ZUA0; by sequence model)
- Mycobacterium leprae (strain TN): psd, Phosphatidylserine decarboxylase proenzyme (Q9CCW9; by sequence model)
- Mycobacterium marinum (strain ATCC BAA-535 / M): psd, Phosphatidylserine decarboxylase proenzyme (B2HQP4; by sequence model)
- Mycobacterium sp. (strain JLS): psd, Phosphatidylserine decarboxylase proenzyme (A3PU20; by sequence model)
- Mycobacterium sp. (strain KMS): psd, Phosphatidylserine decarboxylase proenzyme (A1UAG5; by sequence model)
- Mycobacterium sp. (strain MCS): psd, Phosphatidylserine decarboxylase proenzyme (Q1BEG9; by sequence model)
- Mycobacterium tuberculosis (strain ATCC 25177 / H37Ra): psd, Phosphatidylserine decarboxylase proenzyme (A5TZG3; by sequence model)
- Mycobacterium tuberculosis (strain ATCC 25618 / H37Rv): psd, Phosphatidylserine decarboxylase proenzyme (P9WHQ5; by sequence model)
- Mycobacterium tuberculosis (strain CDC 1551 / Oshkosh): psd, Phosphatidylserine decarboxylase proenzyme (P9WHQ4; by sequence model)
- Mycobacterium ulcerans (strain Agy99): psd, Phosphatidylserine decarboxylase proenzyme (A0PNL2; by sequence model)
- Mycobacteroides abscessus (strain ATCC 19977 / DSM 44196 / CCUG 20993 / CIP 104536 / JCM 13569 / NCTC 13031 / TMC 1543 / L948) (Mycobacterium abscessus): psd, Phosphatidylserine decarboxylase proenzyme (B1MH53; by sequence model)
- Mycolicibacterium gilvum (strain PYR-GCK) (Mycobacterium gilvum (strain PYR-GCK)): psd, Phosphatidylserine decarboxylase proenzyme (A4T2V6; by sequence model)
- Mycolicibacterium paratuberculosis (strain ATCC BAA-968 / K-10) (Mycobacterium paratuberculosis): psd, Phosphatidylserine decarboxylase proenzyme (Q73SZ2; by sequence model)
- Mycolicibacterium smegmatis (strain ATCC 700084 / mc(2)155) (Mycobacterium smegmatis): psd, Phosphatidylserine decarboxylase proenzyme (A0QQS6; by sequence model)
- Mycolicibacterium vanbaalenii (strain DSM 7251 / JCM 13017 / BCRC 16820 / KCTC 9966 / NRRL B-24157 / PYR-1) (Mycobacterium vanbaalenii): psd, Phosphatidylserine decarboxylase proenzyme (A1T339; by sequence model)
- Myxococcus xanthus (strain DK1622): psd, Phosphatidylserine decarboxylase proenzyme (Q1D614; by sequence model)
- Neisseria gonorrhoeae: psd, Phosphatidylserine decarboxylase proenzyme (Q50967; by sequence model)
- Neisseria gonorrhoeae (strain ATCC 700825 / FA 1090): psd, Phosphatidylserine decarboxylase proenzyme (Q5F7H2; by sequence model)
- Neisseria gonorrhoeae (strain NCCP11945): psd, Phosphatidylserine decarboxylase proenzyme (B4RJK0; by sequence model)
- Neisseria meningitidis serogroup A / serotype 4A (strain DSM 15465 / Z2491): psd, Phosphatidylserine decarboxylase proenzyme (Q9JUS3; by sequence model)
- Neisseria meningitidis serogroup B (strain ATCC BAA-335 / MC58): psd, Phosphatidylserine decarboxylase proenzyme (Q9JZP0; by sequence model)
- Neisseria meningitidis serogroup C (strain 053442): psd, Phosphatidylserine decarboxylase proenzyme (A9M4G3; by sequence model)
- Neisseria meningitidis serogroup C / serotype 2a (strain ATCC 700532 / DSM 15464 / FAM18): psd, Phosphatidylserine decarboxylase proenzyme (A1KTN1; by sequence model)
- Nitratidesulfovibrio vulgaris (strain ATCC 29579 / DSM 644 / CCUG 34227 / NCIMB 8303 / VKM B-1760 / Hildenborough) (Desulfovibrio vulgaris): psd, Phosphatidylserine decarboxylase proenzyme (Q726X7; by sequence model)
- Nitrobacter hamburgensis (strain DSM 10229 / NCIMB 13809 / X14): psd, Phosphatidylserine decarboxylase proenzyme (Q1QN82; by sequence model)
- Nitrobacter winogradskyi (strain ATCC 25391 / DSM 10237 / CIP 104748 / NCIMB 11846 / Nb-255): psd, Phosphatidylserine decarboxylase proenzyme (Q3ST95; by sequence model)
- Nitrosococcus oceani (strain ATCC 19707 / BCRC 17464 / JCM 30415 / NCIMB 11848 / C-107): psd, Phosphatidylserine decarboxylase proenzyme (Q3J754; by sequence model)
- Nitrosomonas europaea (strain ATCC 19718 / CIP 103999 / KCTC 2705 / NBRC 14298): psd, Phosphatidylserine decarboxylase proenzyme (Q82UZ4; by sequence model)
- Nitrosomonas eutropha (strain DSM 101675 / C91 / Nm57): psd, Phosphatidylserine decarboxylase proenzyme (Q0AGM1; by sequence model)
- Nitrosospira multiformis (strain ATCC 25196 / NCIMB 11849 / C 71): psd, Phosphatidylserine decarboxylase proenzyme (Q2YB83; by sequence model)
- Nocardia farcinica (strain IFM 10152): psd, Phosphatidylserine decarboxylase proenzyme (Q5YNV8; by sequence model)
- Novosphingobium aromaticivorans (strain ATCC 700278 / DSM 12444 / CCUG 56034 / CIP 105152 / NBRC 16084 / F199): psd, Phosphatidylserine decarboxylase proenzyme (Q2G8L3; by sequence model)
- Oleidesulfovibrio alaskensis (strain ATCC BAA-1058 / DSM 17464 / G20) (Desulfovibrio alaskensis): psd, Phosphatidylserine decarboxylase proenzyme (Q30WD6; by sequence model)
- Oryza sativa subsp. japonica (Rice): PSD1, Phosphatidylserine decarboxylase proenzyme 1, mitochondrial (Q10T43; by sequence model); PSD2, Phosphatidylserine decarboxylase proenzyme 2 (Q5JN42; by sequence model)
- Parabacteroides distasonis (strain ATCC 8503 / DSM 20701 / CIP 104284 / JCM 5825 / NCTC 11152): psd, Phosphatidylserine decarboxylase proenzyme (A6LF25; by sequence model)
- Paraburkholderia phymatum (strain DSM 17167 / CIP 108236 / LMG 21445 / STM815) (Burkholderia phymatum): psd, Phosphatidylserine decarboxylase proenzyme (B2JDN8; by sequence model)
- Paraburkholderia phytofirmans (strain DSM 17436 / LMG 22146 / PsJN) (Burkholderia phytofirmans): psd, Phosphatidylserine decarboxylase proenzyme (B2T2D2; by sequence model)
- Paraburkholderia xenovorans (strain LB400): psd, Phosphatidylserine decarboxylase proenzyme (Q142I5; by sequence model)
- Paramagnetospirillum magneticum (strain ATCC 700264 / AMB-1) (Magnetospirillum magneticum): psd, Phosphatidylserine decarboxylase proenzyme (Q2W9R7; by sequence model)
- Parvibaculum lavamentivorans (strain DS-1 / DSM 13023 / NCIMB 13966): psd, Phosphatidylserine decarboxylase proenzyme (A7HS52; by sequence model)
- Pasteurella multocida (strain Pm70): psd, Phosphatidylserine decarboxylase proenzyme (Q9CJU2; by sequence model)
- Pectobacterium atrosepticum (strain SCRI 1043 / ATCC BAA-672) (Erwinia carotovora subsp. atroseptica): psd, Phosphatidylserine decarboxylase proenzyme (Q6D035; by sequence model)
- Pelagibacter ubique (strain HTCC1062): psd, Phosphatidylserine decarboxylase proenzyme (Q4FMX4; by sequence model)
- Pelobacter propionicus (strain DSM 2379 / NBRC 103807 / OttBd1): psd, Phosphatidylserine decarboxylase proenzyme (A1AS38; by sequence model)
- Pelodictyon phaeoclathratiforme (strain DSM 5477 / BU-1): psd, Phosphatidylserine decarboxylase proenzyme (B4SE07; by sequence model)
- Phocaeicola vulgatus (strain ATCC 8482 / DSM 1447 / JCM 5826 / CCUG 4940 / NBRC 14291 / NCTC 11154) (Bacteroides vulgatus): psd, Phosphatidylserine decarboxylase proenzyme (A6L1J5; by sequence model)
- Photobacterium profundum (strain SS9): psd, Phosphatidylserine decarboxylase proenzyme (Q6LM21; by sequence model)
- Photorhabdus laumondii subsp. laumondii (strain DSM 15139 / CIP 105565 / TT01) (Photorhabdus luminescens subsp. laumondii): psd, Phosphatidylserine decarboxylase proenzyme (Q7MYS6; by sequence model)
- Polaromonas naphthalenivorans (strain CJ2): psd, Phosphatidylserine decarboxylase proenzyme (A1VUQ1; by sequence model)
- Polaromonas sp. (strain JS666 / ATCC BAA-500): psd, Phosphatidylserine decarboxylase proenzyme (Q121P6; by sequence model)
- Polynucleobacter asymbioticus (strain DSM 18221 / CIP 109841 / QLW-P1DMWA-1) (Polynucleobacter necessarius subsp. asymbioticus): psd, Phosphatidylserine decarboxylase proenzyme (A4SXR2; by sequence model)
- Pongo abelii (Sumatran orangutan) (Pongo pygmaeus abelii): PISD, Phosphatidylserine decarboxylase proenzyme, mitochondrial (Q5R8I8; physiological direction left-to-right; by sequence model)
- Porphyromonas gingivalis (strain ATCC 33277 / DSM 20709 / CIP 103683 / JCM 12257 / NCTC 11834 / 2561): psd, Phosphatidylserine decarboxylase proenzyme (B2RJF8; by sequence model)
- Porphyromonas gingivalis (strain ATCC BAA-308 / W83): psd, Phosphatidylserine decarboxylase proenzyme (Q7MVS5; by sequence model)
- Prosthecochloris aestuarii (strain DSM 271 / SK 413): psd, Phosphatidylserine decarboxylase proenzyme (B4S5J9; by sequence model)
- Pseudoalteromonas atlantica (strain T6c / ATCC BAA-1087): psd, Phosphatidylserine decarboxylase proenzyme (Q15Q53; by sequence model)
- Pseudoalteromonas translucida (strain TAC 125): psd, Phosphatidylserine decarboxylase proenzyme (Q3IFN3; by sequence model)
- Pseudomonas aeruginosa (strain ATCC 15692 / DSM 22644 / CIP 104116 / JCM 14847 / LMG 12228 / 1C / PRS 101 / PAO1): psd, Phosphatidylserine decarboxylase proenzyme (Q9HUK8; by sequence model)
- Pseudomonas aeruginosa (strain LESB58): psd, Phosphatidylserine decarboxylase proenzyme (B7V346; by sequence model)
- Pseudomonas aeruginosa (strain UCBPP-PA14): psd, Phosphatidylserine decarboxylase proenzyme (Q02F61; by sequence model)
- Pseudomonas entomophila (strain DSM 28517 / CCUG 61470 / CECT 7985 / L48): psd, Phosphatidylserine decarboxylase proenzyme (Q1I433; by sequence model)
- Pseudomonas fluorescens (strain ATCC BAA-477 / NRRL B-23932 / Pf-5): psd, Phosphatidylserine decarboxylase proenzyme (Q4KJ87; by sequence model)
- Pseudomonas fluorescens (strain Pf0-1): psd, Phosphatidylserine decarboxylase proenzyme (Q3KJ03; by sequence model)
- Pseudomonas fluorescens (strain SBW25): psd, Phosphatidylserine decarboxylase proenzyme (C3KDM6; by sequence model)
- Pseudomonas paraeruginosa (strain DSM 24068 / PA7) (Pseudomonas aeruginosa (strain PA7)): psd, Phosphatidylserine decarboxylase proenzyme (A6VD70; by sequence model)
- Pseudomonas putida (strain ATCC 47054 / DSM 6125 / CFBP 8728 / NCIMB 11950 / KT2440): psd, Phosphatidylserine decarboxylase proenzyme (Q88DB9; by sequence model)
- Pseudomonas putida (strain ATCC 700007 / DSM 6899 / JCM 31910 / BCRC 17059 / LMG 24140 / F1): psd, Phosphatidylserine decarboxylase proenzyme (A5W9U4; by sequence model)
- Pseudomonas putida (strain GB-1): psd, Phosphatidylserine decarboxylase proenzyme (B0KL10; by sequence model)
- Pseudomonas putida (strain W619): psd, Phosphatidylserine decarboxylase proenzyme (B1JAE9; by sequence model)
- Psychrobacter arcticus (strain DSM 17307 / VKM B-2377 / 273-4): psd, Phosphatidylserine decarboxylase proenzyme (Q4FQD5; by sequence model)
- Psychrobacter cryohalolentis (strain ATCC BAA-1226 / DSM 17306 / VKM B-2378 / K5): psd, Phosphatidylserine decarboxylase proenzyme (Q1Q8K8; by sequence model)
- Psychromonas ingrahamii (strain DSM 17664 / CCUG 51855 / 37): psd, Phosphatidylserine decarboxylase proenzyme (A1SZV9; by sequence model)
- Ralstonia nicotianae (strain ATCC BAA-1114 / GMI1000) (Ralstonia solanacearum): psd, Phosphatidylserine decarboxylase proenzyme (Q8XXN9; by sequence model)
- Ralstonia pickettii (strain 12J): psd, Phosphatidylserine decarboxylase proenzyme (B2U7S2; by sequence model)
- Rhizobium etli (strain ATCC 51251 / DSM 11541 / JCM 21823 / NBRC 15573 / CFN 42): psd, Phosphatidylserine decarboxylase proenzyme (Q2KAC2; by sequence model)
- Rhizobium etli (strain CIAT 652): psd, Phosphatidylserine decarboxylase proenzyme (B3PUR0; by sequence model)
- Rhizobium johnstonii (strain DSM 114642 / LMG 32736 / 3841) (Rhizobium leguminosarum bv. viciae): psd, Phosphatidylserine decarboxylase proenzyme (Q1MJ32; by sequence model)
- Rhizobium leguminosarum bv. trifolii (strain WSM2304): psd, Phosphatidylserine decarboxylase proenzyme (B5ZW97; by sequence model)
- Rhizobium meliloti (strain 1021) (Ensifer meliloti) (Sinorhizobium meliloti): psd, Phosphatidylserine decarboxylase proenzyme (Q9FDI9; by similarity)
- Rhizobium rhizogenes (strain K84 / ATCC BAA-868) (Agrobacterium radiobacter): psd, Phosphatidylserine decarboxylase proenzyme (B9JC94; by sequence model)
- Rhodococcus erythropolis (strain PR4 / NBRC 100887): psd, Phosphatidylserine decarboxylase proenzyme (C0ZUI0; by sequence model)
- Rhodococcus jostii (strain RHA1): psd, Phosphatidylserine decarboxylase proenzyme (Q0SES0; by sequence model)
- Rhodococcus opacus (strain B4): psd, Phosphatidylserine decarboxylase proenzyme (C1B0C2; by sequence model)
- Rhodopirellula baltica (strain DSM 10527 / NCIMB 13988 / SH1): psd, Phosphatidylserine decarboxylase proenzyme (Q7UTK9; by sequence model)
- Rhodopseudomonas palustris (strain ATCC BAA-98 / CGA009): psd, Phosphatidylserine decarboxylase proenzyme (Q6N898; by sequence model)
- Rhodopseudomonas palustris (strain BisA53): psd, Phosphatidylserine decarboxylase proenzyme (Q07Q32; by sequence model)
- Rhodopseudomonas palustris (strain BisB18): psd, Phosphatidylserine decarboxylase proenzyme (Q216N7; by sequence model)
- Rhodopseudomonas palustris (strain BisB5): psd, Phosphatidylserine decarboxylase proenzyme (Q139C9; by sequence model)
- Rhodopseudomonas palustris (strain HaA2): psd, Phosphatidylserine decarboxylase proenzyme (Q2IUP7; by sequence model)
- Rhodopseudomonas palustris (strain TIE-1): psd, Phosphatidylserine decarboxylase proenzyme (B3QCT3; by sequence model)
- Rhodospirillum rubrum (strain ATCC 11170 / ATH 1.1.1 / DSM 467 / LMG 4362 / NCIMB 8255 / S1): psd, Phosphatidylserine decarboxylase proenzyme (Q2RNB6; by sequence model)
- Rickettsia africae (strain ESF-5): psd, Phosphatidylserine decarboxylase proenzyme (C3PMT8; by sequence model)
- Rickettsia akari (strain Hartford): psd, Phosphatidylserine decarboxylase proenzyme (A8GMN9; by sequence model)
- Rickettsia bellii (strain OSU 85-389): psd, Phosphatidylserine decarboxylase proenzyme (A8GW88; by sequence model)
- Rickettsia bellii (strain RML369-C): psd, Phosphatidylserine decarboxylase proenzyme (Q1RHW4; by sequence model)
- Rickettsia canadensis (strain McKiel): psd, Phosphatidylserine decarboxylase proenzyme (A8EXZ0; by sequence model)
- Rickettsia conorii (strain ATCC VR-613 / Malish 7): psd, Phosphatidylserine decarboxylase proenzyme (Q92IU5; by sequence model)
- Rickettsia felis (strain ATCC VR-1525 / URRWXCal2) (Rickettsia azadi): psd, Phosphatidylserine decarboxylase proenzyme (Q4UKN0; by sequence model)
- Rickettsia peacockii (strain Rustic): psd, Phosphatidylserine decarboxylase proenzyme (C4K0V0; by sequence model)
- Rickettsia prowazekii (strain Madrid E): psd, Phosphatidylserine decarboxylase proenzyme (Q9ZDT4; by sequence model)
- Rickettsia rickettsii (strain Iowa): psd, Phosphatidylserine decarboxylase proenzyme (B0BWR2; by sequence model)
- Rickettsia rickettsii (strain Sheila Smith): psd, Phosphatidylserine decarboxylase proenzyme (A8GRB1; by sequence model)
- Rickettsia typhi (strain ATCC VR-144 / Wilmington): psd, Phosphatidylserine decarboxylase proenzyme (Q68XC8; by sequence model)
- Ruegeria pomeroyi (strain ATCC 700808 / DSM 15171 / DSS-3) (Silicibacter pomeroyi): psd, Phosphatidylserine decarboxylase proenzyme (Q5LKT7; by sequence model)
- Ruegeria sp. (strain TM1040) (Silicibacter sp.): psd, Phosphatidylserine decarboxylase proenzyme (Q1GMQ8; by sequence model)
- Ruminiclostridium cellulolyticum (strain ATCC 35319 / DSM 5812 / JCM 6584 / H10) (Clostridium cellulolyticum): psd, Phosphatidylserine decarboxylase proenzyme (B8I6U9; by sequence model)
- Saccharophagus degradans (strain 2-40 / ATCC 43961 / DSM 17024): psd, Phosphatidylserine decarboxylase proenzyme (Q21H90; by sequence model)
- Saccharopolyspora erythraea (strain ATCC 11635 / DSM 40517 / JCM 4748 / NBRC 13426 / NCIMB 8594 / NRRL 2338): psd, Phosphatidylserine decarboxylase proenzyme (A4F743; by sequence model)
- Salinibacter ruber (strain DSM 13855 / M31): psd, Phosphatidylserine decarboxylase proenzyme (Q2S3Y8; by sequence model)
- Salmonella agona (strain SL483): psd, Phosphatidylserine decarboxylase proenzyme (B5F377; by sequence model)
- Salmonella arizonae (strain ATCC BAA-731 / CDC346-86 / RSK2980): psd, Phosphatidylserine decarboxylase proenzyme (A9MFQ0; by sequence model)
- Salmonella choleraesuis (strain SC-B67): psd, Phosphatidylserine decarboxylase proenzyme (Q57GM9; by sequence model)
- Salmonella dublin (strain CT_02021853): psd, Phosphatidylserine decarboxylase proenzyme (B5FRL8; by sequence model)
- Salmonella enteritidis PT4 (strain P125109): psd, Phosphatidylserine decarboxylase proenzyme (B5R023; by sequence model)
- Salmonella gallinarum (strain 287/91 / NCTC 13346): psd, Phosphatidylserine decarboxylase proenzyme (B5R9A9; by sequence model)
- Salmonella heidelberg (strain SL476): psd, Phosphatidylserine decarboxylase proenzyme (B4TF96; by sequence model)
- Salmonella newport (strain SL254): psd, Phosphatidylserine decarboxylase proenzyme (B4T2Q7; by sequence model)
- Salmonella paratyphi A (strain AKU_12601): psd, Phosphatidylserine decarboxylase proenzyme (B5BKH1; by sequence model)
- Salmonella paratyphi A (strain ATCC 9150 / SARB42): psd, Phosphatidylserine decarboxylase proenzyme (Q5PLG9; by sequence model)
- Salmonella paratyphi B (strain ATCC BAA-1250 / SPB7): psd, Phosphatidylserine decarboxylase proenzyme (A9N419; by sequence model)
- Salmonella paratyphi C (strain RKS4594): psd, Phosphatidylserine decarboxylase proenzyme (C0Q6C0; by sequence model)
- Salmonella schwarzengrund (strain CVM19633): psd, Phosphatidylserine decarboxylase proenzyme (B4TSE2; by sequence model)
- Salmonella typhi: psd, Phosphatidylserine decarboxylase proenzyme (Q8Z194; by sequence model)
- Salmonella typhimurium (strain LT2 / SGSC1412 / ATCC 700720): psd, Phosphatidylserine decarboxylase proenzyme (Q8ZKB1; by sequence model)
- Schizosaccharomyces pombe (strain 972 / ATCC 24843) (Fission yeast): psd3, Phosphatidylserine decarboxylase proenzyme 3 (O14111; by sequence model); psd1, Phosphatidylserine decarboxylase proenzyme 1, mitochondrial (O14333; by sequence model); psd2, Phosphatidylserine decarboxylase proenzyme 2, mitochondrial (Q9UTB5; by sequence model)
- Shewanella amazonensis (strain ATCC BAA-1098 / SB2B): psd, Phosphatidylserine decarboxylase proenzyme (A1SA30; by sequence model)
- Shewanella baltica (strain OS155 / ATCC BAA-1091): psd, Phosphatidylserine decarboxylase proenzyme (A3D015; by sequence model)
- Shewanella baltica (strain OS185): psd, Phosphatidylserine decarboxylase proenzyme (A6WSW1; by sequence model)
- Shewanella baltica (strain OS195): psd, Phosphatidylserine decarboxylase proenzyme (A9L3W8; by sequence model)
- Shewanella baltica (strain OS223): psd, Phosphatidylserine decarboxylase proenzyme (B8ECB2; by sequence model)
- Shewanella denitrificans (strain OS217 / ATCC BAA-1090 / DSM 15013): psd, Phosphatidylserine decarboxylase proenzyme (Q12J86; by sequence model)
- Shewanella frigidimarina (strain NCIMB 400): psd, Phosphatidylserine decarboxylase proenzyme (Q07XV9; by sequence model)
- Shewanella halifaxensis (strain HAW-EB4): psd, Phosphatidylserine decarboxylase proenzyme (B0TU73; by sequence model)
- Shewanella loihica (strain ATCC BAA-1088 / PV-4): psd, Phosphatidylserine decarboxylase proenzyme (A3QAD1; by sequence model)
- Shewanella pealeana (strain ATCC 700345 / ANG-SQ1): psd, Phosphatidylserine decarboxylase proenzyme (A8H8H5; by sequence model)
- Shewanella putrefaciens (strain CN-32 / ATCC BAA-453): psd, Phosphatidylserine decarboxylase proenzyme (A4YAL8; by sequence model)
- Shewanella sediminis (strain HAW-EB3): psd, Phosphatidylserine decarboxylase proenzyme (A8FRC6; by sequence model)
- Shewanella sp. (strain ANA-3): psd, Phosphatidylserine decarboxylase proenzyme (A0KSQ8; by sequence model)
- Shewanella sp. (strain MR-4): psd, Phosphatidylserine decarboxylase proenzyme (Q0HMP8; by sequence model)
- Shewanella sp. (strain MR-7): psd, Phosphatidylserine decarboxylase proenzyme (Q0HR33; by sequence model)
- Shewanella sp. (strain W3-18-1): psd, Phosphatidylserine decarboxylase proenzyme (A1RFQ8; by sequence model)
- Shewanella woodyi (strain ATCC 51908 / MS32): psd, Phosphatidylserine decarboxylase proenzyme (B1KHV8; by sequence model)
- Shigella boydii serotype 18 (strain CDC 3083-94 / BS512): psd, Phosphatidylserine decarboxylase proenzyme (B2TY38; by sequence model)
- Shigella boydii serotype 4 (strain Sb227): psd, Phosphatidylserine decarboxylase proenzyme (Q31T93; by sequence model)
- Shigella dysenteriae serotype 1 (strain Sd197): psd, Phosphatidylserine decarboxylase proenzyme (Q328E0; by sequence model)
- Shigella flexneri: psd, Phosphatidylserine decarboxylase proenzyme (P0A8K4; by sequence model)
- Shigella flexneri serotype 5b (strain 8401): psd, Phosphatidylserine decarboxylase proenzyme (Q0SXB9; by sequence model)
- Shigella sonnei (strain Ss046): psd, Phosphatidylserine decarboxylase proenzyme (Q3YUI0; by sequence model)
- Sinorhizobium fredii (strain NBRC 101917 / NGR234): psd, Phosphatidylserine decarboxylase proenzyme (C3M997; by sequence model)
- Sinorhizobium medicae (strain WSM419) (Ensifer medicae): psd, Phosphatidylserine decarboxylase proenzyme (A6U7E9; by sequence model)
- Sodalis glossinidius (strain morsitans): psd, Phosphatidylserine decarboxylase proenzyme (Q2NW88; by sequence model)
- Solibacter usitatus (strain Ellin6076): psd, Phosphatidylserine decarboxylase proenzyme (Q027V0; by sequence model)
- Solidesulfovibrio magneticus (strain ATCC 700980 / DSM 13731 / RS-1) (Desulfovibrio magneticus): psd, Phosphatidylserine decarboxylase proenzyme (C4XPA6; by sequence model)
- Sphingopyxis alaskensis (strain DSM 13593 / LMG 18877 / RB2256) (Sphingomonas alaskensis): psd, Phosphatidylserine decarboxylase proenzyme (Q1GRP7; by sequence model)
- Stenotrophomonas maltophilia (strain K279a): psd, Phosphatidylserine decarboxylase proenzyme (B2FP04; by sequence model)
- Stenotrophomonas maltophilia (strain R551-3): psd, Phosphatidylserine decarboxylase proenzyme (B4SQW4; by sequence model)
- Streptomyces avermitilis (strain ATCC 31267 / DSM 46492 / JCM 5070 / NBRC 14893 / NCIMB 12804 / NRRL 8165 / MA-4680): psd, Phosphatidylserine decarboxylase proenzyme (Q82LU4; by sequence model)
- Streptomyces coelicolor (strain ATCC BAA-471 / A3(2) / M145): psd, Phosphatidylserine decarboxylase proenzyme (Q9ZBK6; by sequence model)
- Streptomyces griseus subsp. griseus (strain JCM 4626 / CBS 651.72 / NBRC 13350 / KCC S-0626 / ISP 5235): psd, Phosphatidylserine decarboxylase proenzyme (B1VV20; by sequence model)
- Stutzerimonas stutzeri (strain A1501) (Pseudomonas stutzeri): psd, Phosphatidylserine decarboxylase proenzyme (A4VR22; by sequence model)
- Symbiobacterium thermophilum (strain DSM 24528 / JCM 14929 / IAM 14863 / T): psd, Phosphatidylserine decarboxylase proenzyme (Q67NP3; by sequence model)
- Syntrophotalea carbinolica (strain DSM 2380 / NBRC 103641 / GraBd1) (Pelobacter carbinolicus): psd, Phosphatidylserine decarboxylase proenzyme (Q3A3A8; by sequence model)
- Syntrophus aciditrophicus (strain SB): psd, Phosphatidylserine decarboxylase proenzyme (Q2LTR6; by sequence model)
- Thermobifida fusca (strain YX): psd, Phosphatidylserine decarboxylase proenzyme (Q47NP2; by sequence model)
- Thiobacillus denitrificans (strain ATCC 25259 / T1): psd, Phosphatidylserine decarboxylase proenzyme (Q3SHE5; by sequence model)
- Trichlorobacter lovleyi (strain ATCC BAA-1151 / DSM 17278 / SZ) (Geobacter lovleyi): psd, Phosphatidylserine decarboxylase proenzyme (B3E5X3; by sequence model)
- Variovorax paradoxus (strain S110): psd, Phosphatidylserine decarboxylase proenzyme (C5CU16; by sequence model)
- Verminephrobacter eiseniae (strain EF01-2): psd, Phosphatidylserine decarboxylase proenzyme (A1WIF0; by sequence model)
- Vibrio campbellii (strain ATCC BAA-1116): psd, Phosphatidylserine decarboxylase proenzyme (A7MZ50; by sequence model)
- Vibrio cholerae serotype O1 (strain ATCC 39315 / El Tor Inaba N16961): psd, Phosphatidylserine decarboxylase proenzyme (Q9KV19; by sequence model)
- Vibrio cholerae serotype O1 (strain ATCC 39541 / Classical Ogawa 395 / O395): psd, Phosphatidylserine decarboxylase proenzyme (A5F3N7; by sequence model)
- Vibrio cholerae serotype O1 (strain M66-2): psd, Phosphatidylserine decarboxylase proenzyme (C3LR71; by sequence model)
- Vibrio parahaemolyticus serotype O3:K6 (strain RIMD 2210633): psd, Phosphatidylserine decarboxylase proenzyme (Q87KZ9; by sequence model)
- Vibrio vulnificus (strain CMCP6): psd, Phosphatidylserine decarboxylase proenzyme (Q8DCV8; by sequence model)
- Vibrio vulnificus (strain YJ016): psd, Phosphatidylserine decarboxylase proenzyme (Q7MGZ5; by sequence model)
- Wigglesworthia glossinidia brevipalpis: psd, Phosphatidylserine decarboxylase proenzyme (Q8D2C6; by sequence model)
- Wolbachia pipientis wMel: psd, Phosphatidylserine decarboxylase proenzyme (Q73GB0; by sequence model)
- Wolbachia sp. subsp. Brugia malayi (strain TRS): psd, Phosphatidylserine decarboxylase proenzyme (Q5GSL0; by sequence model)
- Wolbachia sp. subsp. Drosophila simulans (strain wRi): psd, Phosphatidylserine decarboxylase proenzyme (C0R4E0; by sequence model)
- Xanthobacter versatilis: psd, Phosphatidylserine decarboxylase proenzyme (A7IPD6; by sequence model)
- Xanthomonas campestris pv. campestris (strain 8004): psd, Phosphatidylserine decarboxylase proenzyme (Q4UWE4; by sequence model)
- Xanthomonas campestris pv. campestris (strain ATCC 33913 / DSM 3586 / NCPPB 528 / LMG 568 / P 25): psd, Phosphatidylserine decarboxylase proenzyme (Q8P7Q6; by sequence model)
- Xanthomonas campestris pv. campestris (strain B100): psd, Phosphatidylserine decarboxylase proenzyme (B0RR72; by sequence model)
- Xanthomonas citri pv. citri (strain 306): psd, Phosphatidylserine decarboxylase proenzyme (Q8PJ17; by sequence model)
- Xanthomonas euvesicatoria pv. vesicatoria (strain 85-10) (Xanthomonas campestris pv. vesicatoria): psd, Phosphatidylserine decarboxylase proenzyme (Q3BRK2; by sequence model)
- Xanthomonas oryzae pv. oryzae (strain KACC10331 / KXO85): psd, Phosphatidylserine decarboxylase proenzyme (Q5GXQ3; by sequence model)
- Xanthomonas oryzae pv. oryzae (strain MAFF 311018): psd, Phosphatidylserine decarboxylase proenzyme (Q2P0T0; by sequence model)
- Xylella fastidiosa (strain 9a5c): psd, Phosphatidylserine decarboxylase proenzyme (Q9PDL4; by sequence model)
- Xylella fastidiosa (strain M12): psd, Phosphatidylserine decarboxylase proenzyme (B0U6J7; by sequence model)
- Xylella fastidiosa (strain M23): psd, Phosphatidylserine decarboxylase proenzyme (B2I9I2; by sequence model)
- Xylella fastidiosa (strain Temecula1 / ATCC 700964): psd, Phosphatidylserine decarboxylase proenzyme (Q87DS7; by sequence model)
- Yersinia enterocolitica serotype O:8 / biotype 1B (strain NCTC 13174 / 8081): psd, Phosphatidylserine decarboxylase proenzyme (A1JIQ6; by sequence model)
- Yersinia pestis: psd, Phosphatidylserine decarboxylase proenzyme (Q8ZIX1; by sequence model)
- Yersinia pestis (strain Pestoides F): psd, Phosphatidylserine decarboxylase proenzyme (A4TRP9; by sequence model)
- Yersinia pestis bv. Antiqua (strain Angola): psd, Phosphatidylserine decarboxylase proenzyme (A9QYP0; by sequence model)
- Yersinia pestis bv. Antiqua (strain Antiqua): psd, Phosphatidylserine decarboxylase proenzyme (Q1C0Z1; by sequence model)
- Yersinia pestis bv. Antiqua (strain Nepal516): psd, Phosphatidylserine decarboxylase proenzyme (Q1CEE6; by sequence model)
- Yersinia pseudotuberculosis serotype I (strain IP32953): psd, Phosphatidylserine decarboxylase proenzyme (Q66FC4; by sequence model)
- Yersinia pseudotuberculosis serotype IB (strain PB1/+): psd, Phosphatidylserine decarboxylase proenzyme (B2K1Z5; by sequence model)
- Yersinia pseudotuberculosis serotype O:1b (strain IP 31758): psd, Phosphatidylserine decarboxylase proenzyme (A7FMY9; by sequence model)
- Yersinia pseudotuberculosis serotype O:3 (strain YPIII): psd, Phosphatidylserine decarboxylase proenzyme (B1JMP9; by sequence model)
- Zymomonas mobilis subsp. mobilis (strain ATCC 31821 / ZM4 / CP4): psd, Phosphatidylserine decarboxylase proenzyme (Q9X5E3; by sequence model)

Literature: PMID:25724650, PMID:14213340, PMID:14651609, PMID:7890739, PMID:338609, PMID:6427211, PMID:4598120, PMID:9422599
